The P7 Phage Holin LydD (LydD) Family (TC 1.E.64)
=================================================

Transporter Classification Database family. Class 1: Channels/Pores; subclass 1.E: Holins.

The P7 Phage Holin LydD (LydD) Family P1 and P7 are model temperate myoviruses. They infect different Enterobacteriaceae and can develop lytically or form lysogens. Only some P1 adaptation strategies to propagate in different hosts are known. An atypical feature of P1 is the number and organization of cell lysis-associated genes. In addition to SAR-endolysin Lyz, holin LydA, and antiholin LydB, P1 encodes other predicted holins, LydC and LydD (Bednarek et al. 2022). LydD is encoded within the same operon as Lyz; LydA and LydB are encoded withiin an unlinked operon, and LydC is encoded within an operon preceding the lydA gene. By analyzing the phenotypes of P1 mutants in known or predicted holin genes, Bednarek et al. 2022 showed that all of the products of these genes cooperate with the P1 SAR-endolysin in cell lysis and that LydD is a pinholin. The contributions of holins/pinholins to cell lysis by P1 appear to vary depending on the host of P1 and the bacterial growth conditions. The pattern of morphological transitions characteristic of SAR-endolysin-pinholin action dominates during lysis by wild-type P1, but in the case of a lydC lydD mutant, it changes to that characteristic of classical endolysin-pinholin action. The complex lytic system facilitates P1 adaptation to various hosts and their growth conditions (Bednarek et al. 2022).